Reactions and enzymes of one metabolic pathway
- cis-1,2-dihydro-1,2-dihydroxynaphthalene dehydrogenase (EC 1.3.1.29); cis-2,3-dihydrobiphenyl-2,3-diol dehydrogenase (EC 1.3.1.56): cis-3-phenylcyclohexa-3,5-diene-1,2-diol + NAD+ = biphenyl-2,3-diol + NADH + H+
   note: natural substrates
   ids: KEGG R05239; MetaCyc 1.3.1.56-RXN; BRENDA BR26059
- biphenyl 2,3-dioxygenase (EC 1.14.12.18); carbazole 1,9a-dioxygenase (EC 1.14.12.22): biphenyl + NADH + H+ + O2 = (1S,2R)-3-phenylcyclohexa-3,5-diene-1,2-diol + NAD+
   note: natural substrates
   ids: KEGG R05263; MetaCyc 1.14.12.18-RXN; BRENDA BR29137
- 3,4-dihydroxy-9,10-secoandrosta-1,3,5(10)-triene-9,17-dione 4,5-dioxygenase (EC 1.13.11.25); biphenyl-2,3-diol 1,2-dioxygenase (EC 1.13.11.39): biphenyl-2,3-diol + O2 = 2-hydroxy-6-oxo-6-phenylhexa-2,4-dienoate
   note: natural substrates
   ids: KEGG R03462; MetaCyc BIPHENYL-23-DIOL-12-DIOXYGENASE-RXN; SABIO-RK 3256; BRENDA BR40472
- no enzyme assigned: 2-hydroxy-6-oxo-6-phenylhexa-2,4-dienoate = 2,6-dioxo-6-phenylhexa-3-enoate
   note: natural substrates
   ids: MetaCyc RXN-13319
- 2,6-dioxo-6-phenylhexa-3-enoate hydrolase (EC 3.7.1.8): 2,6-dioxo-6-phenylhexa-3-enoate + H2O = (2Z)-2-hydroxypenta-2,4-dienoate + benzoate + H+
   note: natural substrates
   ids: MetaCyc 3.7.1.8-RXN
Gene names in square brackets are Swiss-Prot proteins with that EC number.

Pathway: biphenyl degradation (MetaCyc pathway; reactions matched in BKMS-react)